# 5alpha-ergosta-7,22-diene-3beta,5-diol 5,6-hydro-lyase
KEGG reaction R03675

## Equation
5alpha-Ergosta-7,22-diene-3beta,5-diol <=> Ergosterol + H2O

## Compounds
- H2O (C00001, H2O)
- Ergosterol (C01694, C28H44O)
- 5alpha-Ergosta-7,22-diene-3beta,5-diol (C04416, C28H46O2)

## Substrate-product pairs
- Ergosterol / 5alpha-Ergosta-7,22-diene-3beta,5-diol (RC00973)

## Enzymes
- 5alpha-hydroxysteroid dehydratase (EC 4.2.1.62)

## Cross-references
- RHEA: 22067
